Curated chemical-gene interactions, Comparative Toxicogenomics Database
Organism: Rattus norvegicus

Effects on cell and tissue processes:
- the compound results in increased cell death, in Hippocampus, Cells, Cultured (PMID 10759157)
- Dizocilpine Maleate inhibits the reaction [the compound results in increased cell death], in Hippocampus, Cells, Cultured (PMID 10759157)
- ifenprodil inhibits the reaction [the compound results in increased cell death], in Hippocampus, Cells, Cultured (PMID 10759157)
- the compound results in decreased cell population proliferation, in Hippocampus, Cells, Cultured (PMID 10759157)

Compound: 3-hydroxyglutaric acid (MeSH C108959)
